Causal activity model. Organism: Mus musculus.

1. activity of Comt [PMID 23169629]
   is causally upstream of or within cognition [PMID 23169629]

2. activity of Comt [PMID 23169629]
   is causally upstream of or within response to external stimulus [PMID 23169629]

3. activity of Comt [PMID 23169629]
   is causally upstream of or within response to amphetamine [PMID 23169629]

4. activity of Comt [PMID 23169629]
   is causally upstream of or within response to food [PMID 23169629]

Gene products: Comt

Model: Comt mouse PMID:23169629